protein citrullination

Source: MetaCyc pathway diagram

Processes:
1. H2O + a [protein]-L-arginine => a [protein]-L-citrulline + ammonium
   catalysed by: ePAD; peptidylarginine deiminase I; peptidylarginine deiminase II; peptidylarginine deiminase III; peptidylarginine deiminase IV; peptidylarginine deiminase (needs or is activated by a flavin) (inhibited by thiocitrulline, thiourea, leupeptin)

Identifier: PWY-4921
